Pathway: GMP biosynthesis
Organism: Aeromonas salmonicida (strain A449)

Class: Purine metabolism

Sub-pathway: GMP from XMP (L-Gln route)
Step 1 of 1: GMP synthase [glutamine-hydrolyzing], gene guaA (ASA_1869), UniProt A4SM23, EC 6.3.5.2
  XMP + L-glutamine + ATP + H2O = GMP + L-glutamate + AMP + diphosphate + 2 H(+) [RHEA:11680]
  Function: Catalyzes the synthesis of GMP from XMP.
  Evidence for the pathway: by sequence model
